MNXR153083: Bile acid Coenzyme A: amino acid N-acyltransferase

Reaction: chenodeoxycholoyl-CoA + taurine = CoA + Taurochenodeoxycholate
Mass and charge balanced.
EC numbers: 2.3.1.65 (bile acid-CoA:amino acid N-acyltransferase)

The same reaction in each source database:
- BiGG BAAT5x (Bile acid Coenzyme A: amino acid N-acyltransferase): Coenzyme A + Taurochenodeoxycholate = Chenodeoxycholoyl coenzyme a + Taurine C2H7NO3S
- BiGG RE1845C (Bile Acid-CoA:Amino Acid N-Acyltransferase): Coenzyme A + Taurochenodeoxycholate = Taurine C2H7NO3S + Chenodeoxycholoyl coenzyme a
